Pathway figure: Common regulatory pathway of COVID-19 and multiple inflammatory diseases and the molecular mechanism of cepharanthine in the treatment of COVID-19
Paper: The common regulatory pathway of COVID-19 and multiple inflammatory diseases and the molecular mechanism of cepharanthine in the treatment of COVID-19. Ping Jiang, et al. Front Pharmacol. 2022;13:960267. PMC9354910, F3
Candidate Homo sapiens genes, from OCR of the figure and alias matching: F2, CXCL2, CXCL16, CXCL10, CAT, LEP, MTOR, JAK2, HLA-C, HLA-A, INS, HLA-B, TYK2, AHR
Candidate Mus musculus genes, from OCR of the figure and alias matching: F2, Cxcl2, Cxcl16, Cxcl10, Cat, Lep, Mtor, Jak2, Tex21, Tyk2, Ahr

Caption: Module function analysis of common targets of multiple disease combinations (COVID-19, RA, AS, GA). After the functional analysis of the module, the 99 targets can be aggregated into eight modules, and the circle of each color represents one module, which is mainly related to immune response, inflammatory progression, bacteria and virus expression and other functions. And there is a close relationship between the enriched targets on each module, and also has a certain correlation with the targets on other modules.
